MNXR205626: reaction in the MetaNetX namespace

Reaction: Aflatoxin B1 Dialdehyde = Aflatoxin B1 diol
Not balanced or not checked.

The same reaction in each source database:
- VMH HMR_7024: Aflatoxin B1 diol => Aflatoxin B1 Dialdehyde
